Automatic matches of the figure's words to Homo sapiens gene names (unchecked): IGF1, COL6A1, COL6A2, COL6A3, COL6A5, COL6A6, COL7A1, COL8A1, COL8A2, COL9A1, COL9A2, COL9A3, COL10A1, COL11A1, COL11A2, COL12A1, COL13A1, COL14A1, COL15A1, COL16A1, COL17A1, COL18A1, COL19A1, COL20A1, COL21A1, COL22A1, COL23A1, COL24A1, COL25A1, COL26A1, COL27A1, COL28A1, COL1A1, COL1A2, COL4A1, COL4A2, COL4A3, COL4A4, COL4A5, COL4A6, COL5A1, COL5A2, COL5A3, RASA1, RGS6, FZD4, NMUR1, LPAR3, LGR6, MRGPRX3, MRGPRX4, GPR151, OXER1, GPRC6A, MRGPRX1, VN1R17P, GPR166P, GRM1, GRM2, GRM3, GRM4, GRM5, GRM6, GRM7, GRM8, CASR, GABBR1, GABBR2, GPR156, GPR158, GPR179, GPRC5A, GPRC5B, GPRC5C, GPRC5D, SUCLG1, GNAO1, GNAI1, GNAI2, GNAI3, GNAT1, GNAT2, GNAT3, GNAZ, GNAS, GNAL, GNAQ, GNA11, GNA14, GNA15, GNA12, GNA13, PPARA, PPARD, PPARG, LINC01994, IGKV3D-31, PRKAA1, PRKAA2, PRKAB1, PRKAB2, PRKAG1, PRKAG2, PRKAG3

Caption: Enriched pathways in differentially expressed genes. (A) Reactome pathways. (B) KEGG pathways. This plot shows as dots the top 30 enriched pathways in DEGs. The color of the dots represents the FDR, and their size represents the number of DEGs annotated for each pathway. Two pathways are linked when they share annotated DEGs. The wider and shorter links correspond to more DEGs shared between pathways. Abbreviations: DEG: differentially expressed genes; FDR: false discovery rate; KEGG: Kyoto Encyclopedia of Genes and Genomes96–98. https://drive.google.com/file/d/1D2_7SHOTomN1Kk5ARRE5uhiTQB6KRjkN/view?usp=drive_web
Paper: An integrative approach to identify novel miRNA-mRNA interaction networks in LMNA-cardiomyopathy. José Córdoba-Caballero, et al. Sci Rep. 2026;16(NA). PMC12901163, F3
Pathway figure: Enriched pathways in differentially expressed genes
